Reaction: (2E,4Z)-5-Bromo-2-hydroxypenta-2,4-dienoic acid (MNXM1100017) = 5-Bromo-2-oxo-4-pentenoate (MNXM1100019)
Not balanced or not checked.

The same reaction in each source database:
- SABIO-RK: (2E,4Z)-5-Bromo-2-hydroxypenta-2,4-dienoic acid = 5-Bromo-2-oxo-4-pentenoate

Names: 2-hydroxymuconate tautomerase
EC numbers: 5.3.2.6 (2-hydroxymuconate tautomerase)
Source identifiers: SABIO-RK 14760
MetaNetX MNXR172586
